Atorvastatin inhibits the immediate-early response gene EGR1 and improves the functional pro of CD4+T-lymphocytes in acute coronary syndromes
Atorvastatin inhibits the immediate-early response gene EGR1 and improves the functional pro of CD4+T-lymphocytes in acute coronary syndromes. Anna Severino, et al. Oncotarget. 2017 Mar 14;8(11):17529-17550. PMC5392205, F10

T-cells in patients with ACS. Atorvastatin decreases toll like receptor (TLR)-4 gene expression, a pattern-recognition receptor stimulated by several pathogen-associated molecular patterns (PAMPs) and damage associated molecular patterns (DAMPs), including bacterial lipolysaccaride (LPS) and ox-LDL, that has been implicated in the initiation and progression of atherosclerosis. TLR-4 stimulation induces intracellular pathways converging on nuclear factor (NF)-kB and mitogen-activated protein kinases (MAPK), with subsequent release of pro-inflammatory cytokines and expression of co-stimulatory molecules. Atorvastatin also reduces the expression of the chemokine (C-C motif) receptor 2 (CCR2), which is the receptor for monocyte chemoattractant protein (MCP)-1 and is involved in CD4+T-cell transendothelial migration and recruitment at the site of tissue damage and inflammation. CCR2 intracellular pathway also converges on MAPK pathway, resulting in the activation of ERK and JNK and, eventually, of nuclear transcription factors FBJ murine osteosarcoma viral oncogene homolog (FOS) and early growth response 1 (EGR1), implicated in the immune response. Indeed, we observed an important decrease of EGR1 gene and protein expression by a single high-dose of atorvastatin both ex-vivo and in-vivo, suggesting a specific direct effects of atorvastatin on EGR1. The final net effect is a reduction of pro-inflammatory cytokine secretion and of chemokine and chemokine receptor synthesis, and an increase of anti-inflammatory pathways. *Green arrows indicate the effects of atorvastatin according to molecular assays (reduced expression of the TLR4, CCR2, FOS and EGR1 genes and of EGR1 protein); † black arrows indicate the opposite effects of atorvastatin on IFN-γ (reduced intracellular expression by CD4+CD28nullT-cells) and IL-10 (increased intracellular expression by CD4+CD25highT-cells) as assessed by flow-cytometry.

Automatic matches of the figure's words to Homo sapiens gene names (unchecked): IL10, TLR4, CCR2, MYD88, CD4, FOS, EGR1
